MNXR181185: alcohol dehydrogenase [NAD(P)+]

Reaction: NADH + decanal = (1S,5R)-carveol + NAD(+)
Not balanced or not checked.
Compounds:
- NADH (MNXM10; chebi:57945), C21H27N7O14P2, charge -2, SMILES NC(=O)C1=CN([C@@H]2O[C@H](COP(=O)([O-])OP(=O)([O-])OC[C@H]3O[C@@H](N4C=NC5=C4N=CN=C5N)[C@H](O)[C@@H]3O)[C@@H](O)[C@H]2O)C=CC1
- decanal (MNXM7260; chebi:31457), C10H20O, charge 0, SMILES CCCCCCCCCC=O
- (1S,5R)-carveol (MNXM1371224; chebi:15389), C10H16O, charge 0, SMILES C=C(C)[C@@H]1CC=C(C)[C@@H](O)C1
- NAD(+) (MNXM8; chebi:57540), C21H26N7O14P2, charge -1, SMILES NC(=O)C1=CC=C[N+]([C@@H]2O[C@H](COP(=O)([O-])OP(=O)([O-])OC[C@H]3O[C@@H](N4C=NC5=C4N=CN=C5N)[C@H](O)[C@@H]3O)[C@@H](O)[C@H]2O)=C1
EC numbers: 1.1.1.71 (alcohol dehydrogenase [NAD(P)(+)])

The same reaction in each source database:
- ModelSEED rxn35849 (alcohol dehydrogenase [NAD(P)+]; ALCOHOL-DEHYDROGENASE-NADP+-RXN.c.metaexp.CPD-10051_CPD-8490_NAD_NADH; alcohol dehydrogenase [NAD(P)]; alcohol:NAD(P)+ oxidoreductase; aldehyde reductase (NADPH/NADH); retinal reductase): NAD + 5 H+ + (-)-trans-Carveol = NADH + Decanal
